# ASPA (aspartoacylase)

Organism: Homo sapiens
Source: OmniPath curated transcription factor targets

Targets, with the resources that list them (1):
- FOXO1 (forkhead box O1): KEGG
